NHP2
Organism: Homo sapiens

Complexes listed under this subunit:
- H/ACA ribonucleoprotein complex: NOP10, NHP2 [Compleat; PMID 12446766]